Toluene
Sus scrofa, Comparative Toxicogenomics Database, MeSH D014050

Toluene results in increased activity of protein:
- CASP3 (PMID 14705839)
- CYP2E1 (PMID 12781212)

Interactions in context:
- aspartyl-glutamyl-valyl-aspartal inhibits the reaction [Toluene results in increased activity of CASP3 protein] (PMID 14705839)
- CASP3 protein affects the susceptibility to Toluene (PMID 14705839)
- CAT protein inhibits the reaction [Toluene results in increased secretion of Malondialdehyde] (PMID 12781212)
- Disulfiram inhibits the reaction [Toluene results in increased activity of CYP2E1 protein] (PMID 12781212)
